MNXR113499: 2-deoxy-scyllo-inosamine:NADP+ 1-oxidoreductase

Reaction: H(+) + NADPH + 3-amino-2,3-dideoxy-scyllo-inosose = NADP(+) + 2-deoxy-scyllo-inosamine
Mass and charge balanced.
Compounds:
- H(+) (MNXM1; mnx:PROTON), H, charge 1, SMILES [H+]
- NADPH (MNXM738702; chebi:57783), C21H26N7O17P3, charge -4, SMILES NC(=O)C1=CN([C@@H]2O[C@H](COP(=O)([O-])OP(=O)([O-])OC[C@H]3O[C@@H](N4C=NC5=C4N=CN=C5N)[C@H](OP(=O)([O-])[O-])[C@@H]3O)[C@@H](O)[C@H]2O)C=CC1
- 3-amino-2,3-dideoxy-scyllo-inosose (MNXM8100; chebi:65002), C6H12NO4, charge 1, SMILES [NH3+][C@H]1CC(=O)[C@H](O)[C@@H](O)[C@@H]1O
- NADP(+) (MNXM5; chebi:58349), C21H25N7O17P3, charge -3, SMILES NC(=O)C1=CC=C[N+]([C@@H]2O[C@H](COP(=O)([O-])OP(=O)([O-])OC[C@H]3O[C@@H](N4C=NC5=C4N=CN=C5N)[C@H](OP(=O)([O-])[O-])[C@@H]3O)[C@@H](O)[C@H]2O)=C1
- 2-deoxy-scyllo-inosamine (MNXM6700; chebi:65003), C6H14NO4, charge 1, SMILES [NH3+][C@H]1C[C@@H](O)[C@H](O)[C@@H](O)[C@@H]1O
EC numbers: 1.1.1.-; 1.1.1.329 (2-deoxy-scyllo-inosamine dehydrogenase)

The same reaction in each source database:
- KEGG R10130 (2-deoxy-scyllo-inosamine:NADP+ 1-oxidoreductase): 2-Deoxy-scyllo-inosamine + NADP+ <=> 3-Amino-2,3-dideoxy-scyllo-inosose + NADPH + H+
- Rhea 33879: 2-deoxy-scyllo-inosamine + NADP(+) = 3-amino-2,3-dideoxy-scyllo-inosose + NADPH + H(+)
- ModelSEED rxn37181 (2-deoxy-scyllo-inosamine dehydrogenase; 2-deoxy-scyllo-inosamine:NADP+ 1-oxidoreductase; RXN-13118.c.metaexp.NADP_NADPH): NADP + 2-Deoxy-scyllo-inosamine = NADPH + H+ + 2-Deoxy-3-keto-scyllo-inosamine
